5-(4-ethylbenzylidene)-2-thioxothiazolidin-4-one
Homo sapiens, Comparative Toxicogenomics Database, MeSH C524814

5-(4-ethylbenzylidene)-2-thioxothiazolidin-4-one results in decreased expression of protein:
- CDK4 (PMID 24793789)
- MYC (PMID 19408305)

5-(4-ethylbenzylidene)-2-thioxothiazolidin-4-one results in increased expression of protein:
- CDKN1A (PMID 24793789)
- MGMT (PMID 28720507)

5-(4-ethylbenzylidene)-2-thioxothiazolidin-4-one analog results in decreased expression of protein:
- MYC (PMID 26036281)

5-(4-ethylbenzylidene)-2-thioxothiazolidin-4-one results in decreased activity of protein:
- MYC (PMID 25716159)

Interactions in context:
- [5-(4-ethylbenzylidene)-2-thioxothiazolidin-4-one results in decreased activity of MYC protein] which results in increased expression of BIN1 protein (PMID 21447800)
- [5-(4-ethylbenzylidene)-2-thioxothiazolidin-4-one results in decreased expression of MYC protein] promotes the reaction [ZBTB17 protein binds to BIN1 promoter] (PMID 21447800)
- [5-(4-ethylbenzylidene)-2-thioxothiazolidin-4-one results in decreased activity of MYC protein] which results in decreased expression of CAD protein (PMID 21447800)
- 5-(4-ethylbenzylidene)-2-thioxothiazolidin-4-one inhibits the reaction [STK11 mutant form results in increased expression of CDK4 protein] (PMID 24793789)
- 5-(4-ethylbenzylidene)-2-thioxothiazolidin-4-one inhibits the reaction [STK11 mutant form results in decreased expression of CDKN1A protein] (PMID 24793789)
- 5-(4-ethylbenzylidene)-2-thioxothiazolidin-4-one inhibits the reaction [STK11 mutant form results in increased expression of MYC protein] (PMID 24793789)
- benzyloxycarbonylleucyl-leucyl-leucine aldehyde inhibits the reaction [5-(4-ethylbenzylidene)-2-thioxothiazolidin-4-one inhibits the reaction [STK11 mutant form results in increased expression of MYC protein]] (PMID 24793789)

Effects on cell and tissue processes:
- 5-(4-ethylbenzylidene)-2-thioxothiazolidin-4-one promotes the reaction [Arsenic Trioxide results in increased apoptotic process], in Blood, Cell Line, Tumor (PMID 29944906)
- 5-(4-ethylbenzylidene)-2-thioxothiazolidin-4-one promotes the reaction [Arsenic Trioxide results in increased apoptotic process], in K562 Cells (PMID 29944906)
- 5-(4-ethylbenzylidene)-2-thioxothiazolidin-4-one analog results in decreased ATP biosynthetic process, in HL-60 Cells (PMID 26036281)
- 5-(4-ethylbenzylidene)-2-thioxothiazolidin-4-one analog results in decreased ATP biosynthetic process, in Lung, Cell Line, Tumor (PMID 26036281)
- 5-(4-ethylbenzylidene)-2-thioxothiazolidin-4-one results in decreased ATP biosynthetic process, in HL-60 Cells (PMID 26036281)
- 5-(4-ethylbenzylidene)-2-thioxothiazolidin-4-one results in decreased ATP biosynthetic process, in Lung, Cell Line, Tumor (PMID 26036281)
- 5-(4-ethylbenzylidene)-2-thioxothiazolidin-4-one promotes the reaction [Arsenic Trioxide results in decreased cell growth], in Bone Marrow, Cell Line, Tumor (PMID 30316766)
- 5-(4-ethylbenzylidene)-2-thioxothiazolidin-4-one results in decreased cell growth, in Bone Marrow, Cell Line, Tumor (PMID 30316766)
- 5-(4-ethylbenzylidene)-2-thioxothiazolidin-4-one inhibits the reaction [STK11 mutant form results in increased cell migration], in Lung, Cell Line, Tumor (PMID 24793789)
- 5-(4-ethylbenzylidene)-2-thioxothiazolidin-4-one results in decreased cell migration, in Lung, Cell Line, Tumor (PMID 24793789)
- 5-(4-ethylbenzylidene)-2-thioxothiazolidin-4-one inhibits the reaction [Harmine results in increased cell population proliferation], in Insulin-Secreting Cells (PMID 25751815)
- 5-(4-ethylbenzylidene)-2-thioxothiazolidin-4-one results in decreased cell population proliferation, in B-Lymphocytes, Cell Line, Tumor (PMID 25049379)
- 5-(4-ethylbenzylidene)-2-thioxothiazolidin-4-one results in decreased cell population proliferation, in Plasma Cells, Cell Line, Tumor (PMID 26474287)
- 5-(4-ethylbenzylidene)-2-thioxothiazolidin-4-one results in decreased cell population proliferation, in Plasma Cells, Tumor Cells, Cultured (PMID 26474287)
- 5-(4-ethylbenzylidene)-2-thioxothiazolidin-4-one analog results in increased cellular lipid biosynthetic process, in Lung, Cell Line, Tumor (PMID 26036281)
- 5-(4-ethylbenzylidene)-2-thioxothiazolidin-4-one results in increased cellular lipid biosynthetic process, in Lung, Cell Line, Tumor (PMID 26036281)
- 5-(4-ethylbenzylidene)-2-thioxothiazolidin-4-one promotes the reaction [4-(2,6-dichlorobenzoylamino)-1H-pyrazole-3-carboxylic acid piperidin-4-ylamide results in decreased cellular metabolic process], in Bone Marrow Cells, Cell Line, Tumor (PMID 32802093)
- 5-(4-ethylbenzylidene)-2-thioxothiazolidin-4-one analog results in increased myeloid cell differentiation, in HL-60 Cells (PMID 26036281)
- 5-(4-ethylbenzylidene)-2-thioxothiazolidin-4-one results in increased myeloid cell differentiation, in HL-60 Cells (PMID 26036281)
- 5-(4-ethylbenzylidene)-2-thioxothiazolidin-4-one analog results in increased negative regulation of mitotic cell cycle, in HL-60 Cells (PMID 26036281)
- 5-(4-ethylbenzylidene)-2-thioxothiazolidin-4-one results in increased negative regulation of mitotic cell cycle, in HL-60 Cells (PMID 26036281)
- 5-(4-ethylbenzylidene)-2-thioxothiazolidin-4-one results in increased protein-DNA covalent cross-linking, in Bronchi, Epithelial Cells, Cell Line (PMID 28720507)
